Pathway figure: Insulin/IGF-1 signaling promotes immunosuppression via the STAT3 pathway: impact on the aging process and age-related diseases
Paper: Insulin/IGF-1 signaling promotes immunosuppression via the STAT3 pathway: impact on the aging process and age-related diseases. Antero Salminen, et al. Inflamm Res. 2021;70(10-12):1043-1061. PMC8572812, F3
Possible Homo sapiens genes, matched automatically to the figure's text: IGF1, JAK1, JAK2, MTOR, STAT3
Possible Mus musculus genes, matched automatically to the figure's text: Jak1, Jak2, Mtor, Stat3

Caption: The activation of STAT3 signaling stimulates a negative feedback response through the induction of SOCS factors which inhibit the activity of both insulin/IGF-1 receptors and many cytokine receptors. Accordingly, cytokine receptors can inhibit the activity of insulin/IGF-1 signaling via the STAT3/SOCS signaling and induce insulin resistance. Arrows show the activating responses and stoppers the inhibition of the activity. AKT protein kinase B, AS160 Akt substrate of 160 kDa, FOXO Forkhead box O, IGF-1R insulin-like growth factor-1 receptor, IKKα/β inhibitor of nuclear factor κB kinase α/β, InsR insulin receptor, IRS insulin receptor substrate, JAK1 Janus kinase 1, mTOR mechanistic target of rapamycin, NF-κB nuclear factor κB, PDK1 3-phosphoinositide-dependent kinase 1, PI3K phosphoinositide 3-kinase, PKM2 pyruvate kinase isoenzyme M2, PTEN phosphatase and tensin homolog, RACK1 receptor for activated C kinase 1, SHIP2 SH2-domain containing phosphatidylinositol-3-4-5-trisphosphate 5-phosphatase 2, sKlotho soluble Klotho, SOCS suppressor of cytokine signaling, STAT3 signal transducer and activator of transcription 3
